Organism: Homo sapiens
Source: UniProt tissue, tissue

Members (4):
ATP13A4, FNBP1, LAMA3, YBX2

Category: Respiratory